Text mining of the figure suggests these Homo sapiens genes: STAT3, TRAF2, TRADD, FADD

Caption: The role of TNF-α and IL-6 in cancer progression. The Covid-19 infection initiates the cytokine storm, characterized by the excessive production of pro-inflammatory cytokines. IL-6 receptor binding results in the activation of JAK/STAT3 signaling. JAK mediates the activation of the Ras/Raf/MEK signaling cascade. Furthermore, JAK activates the PI3K/Akt signaling pathway, which activates NFκβ. NFκβ translocate to the nucleus where it promotes the expression of gene products responsible for tumourigenesis. STAT3 activation results in dimer formation which translocate to the nucleus where it mediates gene expression. STAT3 also promotes cell survival by activating the anti-apoptotic proteins Bcl-2 and Bcl-XL. TNFR binding activates the effector proteins FADD, TRADD, RIP, TRAF2, MEKK1, Ask1 and pro-caspase-8. This results in the activation of NFκβ and the activation of the AP-1 protein through MEKK1/4, MKK4/7 and MAPK signaling. Collectively, the activation of MAPK, NFκβ, STAT3 dimerisation and Ap-1 promotes the expression of target genes that promotes cancer proliferation, survival, angiogenesis, metastasis and inflammation.
Paper: Cancer and Covid-19: Collectively catastrophic. M. du Plessis, et al. Cytokine Growth Factor Rev. 2022 Feb;63:78-89. PMC8536488, F1
Pathway figure: Cancer and Covid-19: Collectively catastrophic
